Automatic matches of the figure's words to Homo sapiens gene names (unchecked): GZMB, FOXP3, CD4
Automatic matches of the figure's words to Mus musculus gene names (unchecked): Gzmb, Foxp3, Ba2, Ba1, Cd4

Caption: a The transferred cDNT not only decreased CD4+ T cell proportion and survival and Th17 cell differentiation, but also selectively suppressed the proportion and cytokine production of liver-infiltrating M1, but not M2 macrophages. IL-10 secreted by M2 macrophages downregulated the immunosuppressive function of cDNT toward M2 macrophages. b The IL-10/IL-10R interaction could decrease Bcl-2 and Bcl-xL expression, and enhance cytochrome C leakage and caspase-3 activity, leading to decreased cDNT survival. The IL-10/IL-10R interaction also activates the PI3K/MAPK signaling pathway, which might induce the expression of the inhibitory receptor NKG2A. The inhibition of cDNT survival and the promotion of NKG2A expression by the IL-10/IL-10R interaction contribute to decreasing cDNT function.
Paper: CD4 derived double negative T cells prevent the development and progression of nonalcoholic steatohepatitis. Guangyong Sun, et al. Nat Commun. 2021;12:650. PMC7844244, F8
Pathway figure: CD4 derived double negative T cells prevent the development and progression of nonalcoholic steatohepatitis
